Photosynthesis
Photosynthesis. Matthew P. Johnson. Essays Biochem. 2016 Oct 31;60(3):255-273. PMC5264509, F16

Overview of the biochemical pathway for the fixation of CO2 into carbohydrate in plants.

Automatic matches of the figure's words to Homo sapiens gene names (unchecked): ATP8A2, WDTC1, DECR1, RASA1, RGS6
